# Skeletal muscle sarcoglycan complex SGC, alpha-beta-epsilon-gamma

Organism: Mus musculus
Source: CORUM
Cell line: striated muscle
Purification: coimmunoprecipitation
Reference: PMID 10608889

Mutations in any of the four genes encoding sarcoglycans cause a deficiency in all sarcoglycans in the sarcolemma and produce one of four types of limb-girdle muscular dystrophy.

Subunits (4):
- Sgca (sarcoglycan, alpha (dystrophin-associated glycoprotein)): Alpha-sarcoglycan
- Sgcg (sarcoglycan, gamma (dystrophin-associated glycoprotein)): Gamma-sarcoglycan
- Sgcb (sarcoglycan, beta (dystrophin-associated glycoprotein)): Beta-sarcoglycan
- Sgce (sarcoglycan, epsilon): Epsilon-sarcoglycan

Functions: striated muscle contraction; skeletal muscle tissue development; striated muscle tissue development; plasma membrane
Disease: Sarcoglycan complex (SGC) is involved in muscular dystrophy and cardiomyopathy (PMID:15117830).
